3-hydroxypropionyl-CoA dehydratase
Rhea reaction RHEA:26558

Enzyme classification: EC 4.2.1.116, 3-hydroxypropionyl-CoA dehydratase
Equation: (3S)-3-hydroxybutanoyl-CoA = (2E)-butenoyl-CoA + H2O
Left side:
- (3S)-3-hydroxybutanoyl-CoA [(S)-3-hydroxybutanoyl-CoA(4−)]: CHEBI:57316; formula C25H38N7O18P3S, charge -4; SMILES C[C@H](O)CC(=O)SCCNC(=O)CCNC(=O)[C@H](O)C(C)(C)COP(=O)([O-])OP(=O)([O-])OC[C@H]1O[C@@H](n2cnc3c(N)ncnc32)[C@H](O)[C@@H]1OP(=O)([O-])[O-]
Right side:
- (2E)-butenoyl-CoA [crotonoyl-CoA(4−)]: CHEBI:57332; formula C25H36N7O17P3S, charge -4; SMILES C/C=C/C(=O)SCCNC(=O)CCNC(=O)[C@H](O)C(C)(C)COP(=O)([O-])OP(=O)([O-])OC[C@H]1O[C@@H](n2cnc3c(N)ncnc32)[C@H](O)[C@@H]1OP(=O)([O-])[O-]
- H2O [water]: CHEBI:15377; formula H2O, charge 0; SMILES O
Reaction SMILES (left to right): C[C@H](O)CC(=O)SCCNC(=O)CCNC(=O)[C@H](O)C(C)(C)COP(=O)([O-])OP(=O)([O-])OC[C@H]1O[C@@H](N2C=NC3=C2N=CN=C3N)[C@H](O)[C@@H]1OP(=O)([O-])[O-]>>C/C=C/C(=O)SCCNC(=O)CCNC(=O)[C@H](O)C(C)(C)COP(=O)([O-])OP(=O)([O-])OC[C@H]1O[C@@H](N2C=NC3=C2N=CN=C3N)[C@H](O)[C@@H]1OP(=O)([O-])[O-].[H]O[H]
Status: approved, chemically balanced.
Gene Ontology function: GO:0120092 (2E)-butenoyl-CoA hydratase activity
Cross-references: Reactome R-HSA-77314.4; KEGG R03026; MetaCyc RXN-11667
Specific form of: 3-hydroxybutanoyl-CoA = (2E)-butenoyl-CoA + H2O (RHEA:45584); a short-chain (3S)-3-hydroxyacyl-CoA = a short-chain (2E)-enoyl-CoA + H2O (RHEA:52664)

Enzymes curated in Swiss-Prot (8 proteins, 7 organisms):
- Arabidopsis thaliana (Mouse-ear cress): MFP2, Peroxisomal fatty acid beta-oxidation multifunctional protein MFP2 (Q9ZPI5; physiological direction right-to-left; experimental; PMID:20463021); AIM1, Peroxisomal fatty acid beta-oxidation multifunctional protein AIM1 (Q9ZPI6; physiological direction right-to-left; experimental; PMID:20463021)
- Homo sapiens (Human): ECHS1, Enoyl-CoA hydratase, mitochondrial (P30084; physiological direction right-to-left; experimental; PMID:26251176)
- Rattus norvegicus (Rat): Echs1, Enoyl-CoA hydratase, mitochondrial (P14604; physiological direction right-to-left; experimental; PMID:7883013)
- Bos taurus (Bovine): ECHS1, Enoyl-CoA hydratase, mitochondrial (Q58DM8; physiological direction right-to-left; by similarity)
- Dictyostelium discoideum (Social amoeba): echs1, Probable enoyl-CoA hydratase, mitochondrial (Q1ZXF1; physiological direction right-to-left; by similarity)
- Mus musculus (Mouse): Echs1, Enoyl-CoA hydratase, mitochondrial (Q8BH95; physiological direction right-to-left; by similarity)
- Pongo abelii (Sumatran orangutan) (Pongo pygmaeus abelii): ECHS1, Enoyl-CoA hydratase, mitochondrial (Q5R646; physiological direction right-to-left; by similarity)

Literature: PMID:12379132, PMID:19429610, PMID:20463021
